Caption: Schematic representation of the main mechanisms of action of H2S in mesenchymal stromal cells, osteoblasts, and osteoclasts. H2S modulates osteogenic differentiation in osteoprogenitor cells by inducing S-sulfhydration in TRP channels leading to increased Ca2+ influx in MSC []; at the transcriptional level, H2S donors induce the expression of osteogenic signaling through stimulation of multiple signaling pathway [,,]. In the context of inflammation, H2S triggers an antioxidant signaling in OC which involves the increased nuclear translocations of NRF-2 and results in the inhibition of OC differentiation [,].
Paper: Hydrogen Sulfide in Bone Tissue Regeneration and Repair: State of the Art and New Perspectives. Laura Gambari, et al. Int J Mol Sci. 2019 Oct;20(20):5231. PMC6834365, F2
Pathway figure: Schematic representation of the main mechanisms of action of H2S in mesenchymal stromal cells, osteoblasts, and osteoclasts
